Reaction: 2 oxidized [2Fe-2S]-[ferredoxin] (MNXM1089881) + pyruvate (MNXM23) + CoA (MNXM727276) = 2 reduced [2Fe-2S]-[ferredoxin] (MNXM1089882) + acetyl-CoA (MNXM1104266) + CO2 (MNXM13)
Not balanced or not checked.
Compounds:
- oxidized [2Fe-2S]-[ferredoxin] (MNXM1089881; rheaG:10000)
- pyruvate (MNXM23; chebi:15361), C3H3O3, charge -1, SMILES CC(=O)C(=O)[O-]
- CoA (MNXM727276; chebi:57287), C21H32N7O16P3S, charge -4, SMILES CC(C)(COP(=O)([O-])OP(=O)([O-])OC[C@H]1O[C@@H](N2C=NC3=C2N=CN=C3N)[C@H](O)[C@@H]1OP(=O)([O-])[O-])[C@@H](O)C(=O)NCCC(=O)NCCS
- reduced [2Fe-2S]-[ferredoxin] (MNXM1089882; rheaG:10001)
- acetyl-CoA (MNXM1104266; chebi:57288), C23H34N7O17P3S, charge -4, SMILES CC(=O)SCCNC(=O)CCNC(=O)[C@H](O)C(C)(C)COP(=O)([O-])OP(=O)([O-])OC[C@H]1O[C@@H](N2C=NC3=C2N=CN=C3N)[C@H](O)[C@@H]1OP(=O)([O-])[O-]
- CO2 (MNXM13; chebi:16526), CO2, charge 0, SMILES O=C=O

The same reaction in each source database:
- Rhea: 2 oxidized [2Fe-2S]-[ferredoxin] + pyruvate + CoA = 2 reduced [2Fe-2S]-[ferredoxin] + acetyl-CoA + CO2 + H(+)

Names: pyruvate synthase
EC numbers: 1.2.7.1 (pyruvate synthase)
Source identifiers: Rhea 12765
MetaNetX MNXR165556
